Curated chemical-gene interactions, Comparative Toxicogenomics Database
Organism: Capra hircus

The compound results in decreased activity of protein:
- ACHE, BCHE (PMID 16293993)

Compound: Carbaryl (MeSH D012721)
